HNRNPA1P27 (Homo sapiens): relations recorded in Comparative Toxicogenomics Database

HNRNPA1P27 is affected by S-(1,2-dichlorovinyl)-L-cysteine [PMID 35811015]; lipopolysaccharide [PMID 35811015].